Hydrogen sulfide biosynthesis in Bacteroides thetaiotaomicron (strain ATCC 29148 / DSM 2079 / JCM 5827 / CCUG 10774 / NCTC 10582 / VPI-5482 / E50)

Class: Sulfur metabolism

Sub-pathway: sulfite from sulfate
Step 1 of 3: Sulfate adenylyltransferase subunit 2, gene cysD (BT_0414), UniProt Q8AAQ0, EC 2.7.7.4
  sulfate + ATP + H(+) = adenosine 5'-phosphosulfate + diphosphate [RHEA:18133]
  Function: With CysN forms the ATP sulfurylase (ATPS) that catalyzes the adenylation of sulfate producing adenosine 5'-phosphosulfate (APS) and diphosphate, the first enzymatic step in sulfur assimilation pathway. APS synthesis involves the formation of a high-energy phosphoric-sulfuric acid anhydride bond driven by GTP hydrolysis by CysN coupled to ATP hydrolysis by CysD.
  Evidence for the pathway: by sequence model
Step 1 of 3: Sulfate adenylyltransferase subunit 1, gene cysN (BT_0415), UniProt Q8AAP9, EC 2.7.7.4
  sulfate + ATP + H(+) = adenosine 5'-phosphosulfate + diphosphate [RHEA:18133]
  Function: With CysD forms the ATP sulfurylase (ATPS) that catalyzes the adenylation of sulfate producing adenosine 5'-phosphosulfate (APS) and diphosphate, the first enzymatic step in sulfur assimilation pathway. APS synthesis involves the formation of a high-energy phosphoric-sulfuric acid anhydride bond driven by GTP hydrolysis by CysN coupled to ATP hydrolysis by CysD.
  Evidence for the pathway: by sequence model
Step 2 of 3: Adenylyl-sulfate kinase, gene cysC (BT_0413), UniProt Q8AAQ1, EC 2.7.1.25
  adenosine 5'-phosphosulfate + ATP = 3'-phosphoadenylyl sulfate + ADP + H(+) [RHEA:24152]
  Function: Catalyzes the synthesis of activated sulfate.
  Evidence for the pathway: by sequence model
